Organism: Shewanella piezotolerans (strain WP3 / JCM 13877)

Sub-pathway: glycine from L-serine
Step 1 of 1: Serine hydroxymethyltransferase, gene glyA (swp_1337), UniProt B8CJM7, EC 2.1.2.1
  (6R)-5,10-methylene-5,6,7,8-tetrahydrofolate + glycine + H2O = (6S)-5,6,7,8-tetrahydrofolate + L-serine [RHEA:15481]
  Cofactors: pyridoxal 5'-phosphate
  Location: Cytoplasm
  Function: Catalyzes the reversible interconversion of serine and glycine with tetrahydrofolate (THF) serving as the one-carbon carrier. This reaction serves as the major source of one-carbon groups required for the biosynthesis of purines, thymidylate, methionine, and other important biomolecules. Also exhibits THF-independent aldolase activity toward beta-hydroxyamino acids, producing glycine and aldehydes, via a retro-aldol mechanism.
  Evidence for the pathway: by sequence model

Pathway: glycine biosynthesis (amino-acid biosynthesis) in Shewanella piezotolerans (strain WP3 / JCM 13877).
